MNXR120715: reaction in the MetaNetX namespace

Reaction: 4 S-adenosyl-L-homocysteine + 2 diphosphate + 2 a non-ribosomal peptide synthase + thiocoraline dithiol + 10 H(+) + 4 AMP = 2 (S-methyl-L-cysteinyl)adenylate + 4 S-adenosyl-L-methionine + 2 a 3-hydroxyquinaldyl-D-cysteinyl-glycyl-[non-ribosomal peptide synthase] + 2 ATP + 2 L-cysteine
Mass and charge balanced.
EC numbers: 6.3.2

The same reaction in each source database:
- MetaCyc RXN-17173: 4 S-adenosyl-L-methionine + 2 a 3-hydroxyquinaldyl-D-cysteinyl-glycyl-[non-ribosomal peptide synthase] + 2 (S-methyl-L-cysteinyl)adenylate + 2 L-cysteine + 2 ATP => thiocoraline dithiol + 2 a non-ribosomal peptide synthase + 4 AMP + 2 diphosphate + 4 S-adenosyl-L-homocysteine + 10 H+
